Monosaccharides (cpd27532) in ModelSEED biochemistry

Synonyms: a monosaccharide

MetaCyc Monosaccharides

Formed in:
- H2O [inside] + ATP [inside] + Monosaccharides [outside] => ADP [inside] + Phosphate [inside] + H+ [inside] + Monosaccharides [inside] (rxn18357, EC 3.6.3.17)
- Monosaccharides [outside] <=> Monosaccharides [inside] (rxn29916)
- H2O + 6-Gly-Glc-Protopanaxatriol-ginsenosides <=> Monosaccharides + 6-Glc-Protopanaxatriol-ginsenosides (rxn41084)
- H2O + 20-Gly-Glc-Protopanaxadiol-ginsenosides <=> Monosaccharides + 20-Glc-Protopanaxadiol-ginsenosides (rxn41920)
- 2 H2O + 6-Gly-Glc-Protopanaxatriol-ginsenosides <=> D-Glucose + Monosaccharides + Protopanaxatriol-type-6OH-ginsenosides (rxn44033)